A KEGG ortholog group

Functional classification
- KEGG Orthology (KO) > Not Included in Pathway or Brite > Unclassified: genetic information processing > Replication and repair

The ortholog described above: transposase
KEGG ortholog K07489

Genes in model organisms
- Synechocystis sp. PCC 6803: sll1156, slr1902, slr2095

Cross-references
- COG: COG3677
